Organism: Pseudomonas aeruginosa PAO1
General function: oxidation-reduction process
Specific function: oxidoreductase activity

Protein: hypothetical protein (PA1213)